EC 3.1.3.48: protein-tyrosine-phosphatase (BRENDA) (part 4 of 26)
Reaction: [a protein]-tyrosine phosphate + H2O = [a protein]-tyrosine + phosphate
Substrates and products in Homo sapiens: phosphorylated STAT3 + H2O -> STAT3 + phosphate [Kunnumakkara 2009]; DEP-1 is a positive regulator of VEGF-mediated Src and Akt activation and endothelial cell survival [Chabot 2009]; phosphorylated Src + H2O -> Src + phosphate (DEP-1 is able to dephosphorylate the inhibitory Y529 and activate Src) [Chabot 2009]; phosphorylated vascular endothelial growth factor receptor 2 + H2O -> vascular endothelial growth factor receptor 2 + phosphate [Chabot 2009]; phosphorylated epidermal growth factor receptor + H2O -> epidermal growth factor receptor + phosphate (PTP1B negatively regulates EGF-induced signaling in HCEC cells by dephosphorylating the epidermal growth factor receptor) [Ishino 2008]; DDT-(3,5-difluoro)YDpYAA + H2O -> DDT-(3,5-difluoro)YDYAA + phosphate [Gopishetty 2008]; DDTYDpYAA + H2O -> DDTYDYAA + phosphate [Gopishetty 2008]; DNL-(3,5-difluoro)YpYWD + H2O -> DNL-(3,5-difluoro)YYWD + phosphate [Gopishetty 2008]; DNLYpYWD + H2O -> DNLYYWD + phosphate [Gopishetty 2008]; RE-(3,5-difluoro)YEFpYAA + H2O -> RE-(3,5-difluoro)YEFYAA + phosphate [Gopishetty 2008]; REYEFpYAA + H2O -> REYEFYAA + phosphate [Gopishetty 2008]; DADEpYLIPQQG + H2O -> DADEYLIPQQG + phosphate (a phosphopeptide substrate) [Zhang 2008c]; 4-nitrophenylphosphate + H2O -> 4-nitrophenol + phosphate [Yoon 2009]; phosphotyrosyl-STAT3 + H2O -> STAT3 + phosphate [Ahn 2008]; formation and structure of a transition state analogue for the first catalytic step comprising a ternary complex between the catalytic cysteine of PTP1B, vanadate, and the peptide DADEYL, a fragment of a physiological substrate, overview. The equatorial vanadate oxygen atoms bind to the P-loop, and the apical positions are occupied by the peptide tyrosine oxygen and by the PTP1B cysteine sulfur atom. The vanadate assumes a trigonal bipyramidal geometry in both transition state analogue structures, with very similar apical O-O distances, denoting similar transition states for both phosphoryl transfer steps [Brandao 2010]; phosphorylated epidermal growth factor receptor + H2O -> epidermal growth factor receptor + phosphate [Price 2009]; paxilin tyrosine phosphate + H2O -> paxilin tyrosine + phosphate (substrate of PTPRT, inactive with paxilin mutant Y88F) [Zhao 2010]; AAAAApYEEVH + H2O -> AAAAAYEEVH + phosphate (substrate of RPTPalpha) [Ren 2011]; AAAAApYRHRR + H2O -> AAAAAYRHRR + phosphate (substrate of RPTPalpha) [Ren 2011]; ADEDFpYAA + H2O -> ADEDFYAA + phosphate (substrate of SHP-2) [Ren 2011]
Substrates and products in Homo sapiens: AKFEDTpYAA + H2O -> AKFEDTYAA + phosphate (substrate of SHP-1) [Ren 2011]; ARKRIpYAA + H2O -> ARKRIYAA + phosphate (substrate of RPTPalpha) [Ren 2011]; ASSDDpYAA + H2O -> ASSDDYAA + phosphate (substrate of RPTPalpha) [Ren 2011]; AVWEFpYpYAA + H2O -> ? + phosphate (substrate of SHP-1) [Ren 2011]; AWSpYADpYAA + H2O -> ? + phosphate (substrate of SHP-1) [Ren 2011]; AYTEpYTpYAA + H2O -> ? + phosphate (substrate of SHP-1) [Ren 2011]; DAEDFpYAA + H2O -> DAEDFYAA + phosphate (substrate of SHP-2) [Ren 2011]; DFEDFpYAA + H2O -> DFEDFYAA + phosphate (substrate of SHP-2) [Ren 2011]; DWEDFpYAA + H2O -> DWEDFYAA + phosphate (substrate of SHP-2) [Ren 2011]; EADTApYAA + H2O -> EADTAYAA + phosphate (substrate of RPTPalpha) [Ren 2011]; EIFDFpYAA + H2O -> EIFDFYAA + phosphate (substrate of SHP-1 and SHP-2) [Ren 2011]; FDEDFpYAA + H2O -> FDEDFYAA + phosphate (substrate of SHP-2) [Ren 2011]; FDIDIpYAA + H2O -> FDIDIYAA + phosphate (substrate of SHP-1 and SHP-2) [Ren 2011]; FYDIDpYAA + H2O -> FYDIDYAA + phosphate (substrate of SHP-1 and SHP-2) [Ren 2011]; LIEDNEpYTARQGA + H2O -> LIEDNEYTARQGA + phosphate (substrate of RPTPalpha) [Ren 2011]; the PTP1B catalytic domain has modest preference for acidic residues on both sides of phosphotyrosine, is highly active toward multiply phosphorylated peptides, but disfavors basic residues at any position, a Gly at the phosphotyrosine-1 position, or a Pro at the pY-/-1 position. By contrast, SHP-1 and SHP-2 share similar but much narrower substrate specificities, with a strong preference for acidic and aromatic hydrophobic amino acids on both sides of the phosphotyrosine residue. An efficient SHP-1/2 substrate generally contains two or more acidic residues on the N-terminal side and one or more acidic residues on the C-terminal side of pY but no basic residues, substrate specificities of the protein tyrosine phosphatases PTP1B, RPTPalpha, SHP-1, and SHP-2, and reported PTP1B, SHP-1, and SHP-2 substrates and their dephosphorylation sites, overview. The catalytic domain of RPTPalpha has very weak sequence specificity and is approximately 2 orders of magnitude less active than the other three enzyme variants [Ren 2011]; RRISTpYAA + H2O -> RRISTYAA + phosphate (substrate of RPTPalpha) [Ren 2011]; SASASpYDWEF + H2O -> SASASYDWEF + phosphate (substrate of SHP-1 and SHP-2) [Ren 2011]; SASASpYSASA + H2O -> SASASYSASA + phosphate (substrate of RPTPalpha) [Ren 2011]; SASASpYSASA + H2O -> SASASYSASA + phosphate (substrate of SHP-1 and SHP-2) [Ren 2011]
Substrates and products in Homo sapiens: TATEPQpYQPGEN + H2O -> TATEPQYQPGEN + phosphate (substrate of RPTPalpha) [Ren 2011]; TATEPQpYQPGENL + H2O -> TATEPQYQPGENL + phosphate (substrate of RPTPalpha) [Ren 2011]; TSTEPQpYQPGENL + H2O -> TSTEPQYQPGENL + phosphate (substrate of RPTPalpha) [Ren 2011]; WAGDDpYAA + H2O -> WAGDDYAA + phosphate (substrate of SHP-1 and SHP-2) [Ren 2011]; WDEDFpYAA + H2O -> WDEDFYAA + phosphate (substrate of SHP-2) [Ren 2011]; WDEDFpYDWEF + H2O -> WDEDFYDWEF + phosphate (substrate of SHP-1 and SHP-2) [Ren 2011]; WDEDFpYRWKF + H2O -> WDEDFYRWKF + phosphate (substrate of SHP-1 and SHP-2) [Ren 2011]; WDEDFpYSASA + H2O -> WDEDFYSASA + phosphate (substrate of RPTPalpha) [Ren 2011]; WDEDFpYSASA + H2O -> WDEDFYSASA + phosphate (substrate of SHP-1 and SHP-2) [Ren 2011]; WRKRFpYDWEF + H2O -> WRKRFYDWEF + phosphate (substrate of SHP-1 and SHP-2) [Ren 2011]; Ser380, Thr382 and Thr383 C-terminal tail residues do not affect the recruitment of the WPD-loop into the active site to participate in the phosphoprotein dephosphorylation reaction, catalytic mechanism of PTEN phosphoprotein phosphatase activity, overview. The phosphoPTEN protein is not the cysteinyl phosphoenzyme intermediate formed by transient phosphorylation of Cys124 in the course of phosphopeptide dephosphorylation reaction. PTEN can adopt the closed conformation to allow Asp92 to participate in catalysis when it dephosphorylates the physiological protein substrates such as FAK and Shc in cells [Chia 2010]; protein FAK + H2O -> ? [Chia 2010]; protein Shc + H2O -> ? [Chia 2010]; Ac-AAAApYAAAA-NH2 + H2O -> Ac-AAAAYAAAA-NH2 + phosphate [Yu 2011]; Ac-AAAEpYAAAA-NH2 + H2O -> Ac-AAAEYAAAA-NH2 + phosphate [Yu 2011]; Ac-AAAQpYAAAA-NH2 + H2O -> Ac-AAAQYAAAA-NH2 + phosphate [Yu 2011]; Ac-DGEEpYDDPF-NH2 + H2O -> Ac-DGEEYDDPF-NH2 + phosphate (SKAP-HOM Tyr75 peptide) [Yu 2011]; Ac-ENDEpYTARE-NH2 + H2O -> Ac-ENDEYTARE-NH2 + phosphate (Lck Tyr394 peptide) [Yu 2011]; Ac-TEPQpYQPGE-NH2 + H2O -> Ac-TEPQYQPGE-NH2 + phosphate (Lck Tyr505 peptide) [Yu 2011]; Ac-YGEEpYDDLY-NH2 + H2O -> Ac-YGEEYDDLY-NH2 + phosphate (consensus peptide 1) [Yu 2011]; Ac-YGYEpYDDEY-NH2 + H2O -> Ac-YGYEYDDEY-NH2 + phosphate (consensus peptide 2) [Yu 2011]; substrate specificity of lymphoid-specific tyrosine phosphatase, identification of consensus sequence motifs for Lyp substrate recognition using an inverse alanine scanning combinatorial library approach, molecular determinants and molecular basis for Lyp substrate recognition, crystal structure analysis, overview [Yu 2011]
Substrates and products in Homo sapiens: SKAP-HOM + H2O -> ? (a cytosolic adaptor protein required for proper activation of the immune system, a bona fide Lyp substrate) [Yu 2011]; Gab1 tyrosine phosphate + H2O -> Gab1 tyrosine + phosphate [Ferrari 2011]; substrate specificity analysis using a trapping mutant of the phosphatase, which is a point mutation that maintains specificity but does not allow detachment of the phosphate, overview. The enzyme is also active on 4-nitrophenyl phosphate, but is not active on GRB2 [Ferrari 2011]; PLC-gamma1 tyrosine phosphate + H2O -> PLC-gamma1 tyrosine + phosphate [Ferrari 2011]; does not dephosphorylate c-Abl [Mitra 2013]; phosphorylated BCR-Abl + H2O -> BCR-Abl + phosphate [Mitra 2013]; PTP1B exhibits higher affinity (about 70fold) for tandem phosphotyrosine-containing peptides compared with mono-phosphotyrosine derivatives [Bakke 2015]; phosphorylated EphA5 + H2O -> EphA5 + phosphate [Bakke 2015]; phosphorylated Janus kinase 2 + H2O -> Janus kinase 2 + phosphate [Bakke 2015]; phosphorylated Munc18c + H2O -> Munc18c + phosphate (dephosphorylation at Tyr218/219 and Tyr521) [Bakke 2015]; phosphorylated p130 Crk-associated substrate + H2O -> p130 Crk-associated substrate + phosphate [Bakke 2015]; phosphorylated protein kinase-like endoplasmic reticulum kinase + H2O -> protein kinase-like endoplasmic reticulum kinase + phosphate (dephosphorylation at Tyr615) [Bakke 2015]; phosphorylated pyruvate kinase M2 + H2O -> pyruvate kinase M2 + phosphate [Bakke 2015]; phosphorylated signal transducer and activator of transcription 3 + H2O -> signal transducer and activator of transcription 3 + phosphate [Bakke 2015]; phosphorylated Src + H2O -> Src + phosphate [Bakke 2015]; soluble N-ethylmaleimide-sensitive factor attachment protein receptor + H2O -> soluble N-ethylmaleimide-sensitive factor attachment protein receptor + phosphate [Bakke 2015]; activity detection by malachite green phosphatase method for phosphate determination [Lountos 2018]; PGSAAP-pY-LKTKFI + H2O -> PGSAAPYLKTKFI + phosphate (STAT3 peptide) [Lountos 2018]; PQDKEY-pY-KVKEPG + H2O -> PQDKEYYKVKEPG + phosphate (JAK2 peptide) [Lountos 2018]; RKGSGD-pY-MPMSPK + H2O -> RKGSGDYMPMSPK + phosphate (IRS1 peptide) [Lountos 2018]; DADE(pY)LIPQQG + H2O -> DADEYLIPQQG + phosphate [Bishop 2016]; bis(4-nitrophenyl) phosphate + H2O -> ? [Srinivasan 2016]; receptor protein tyrosine phosphatase isoform delta (PTPRdelta) displays substrate promiscuity by hydrolyzing the diester bond while showing a high-level of discrimination in its primary monoesterase substrate preference. The phosphatase domain of receptor protein tyrosine phosphatases catalyzes the hydrolysis of glycosidic (COC) bonds apart from its primary activity of cleaving phosphomonoester (COP) bond. This is important because the hydrolysis of COC bond in beta-galactosides and COP bond in phosphomonoesters require different functional groups and different mechanism of cleavage. No activity with adenosine monophosphate, inosine monophosphate, guanosine monophosphate, nicotinamide adenine dinucleotide phosphate, and pyridoxal 5'-phosphate, also no activity with tris-(4-nitrophenyl) phosphate, tris-(4-nitrobenzyl) phosphate, tetrakis-(4-nitrophenyl) diphosphate, NADP+, and peptide H-Gly-PNA. The enzyme shows low activity with several nitrophenyl glycosides cleaving the glycosidic bond. Substrate specificity, overview. No phosphocysteinyl hydrolysis of isozyme PTPRdelta [Srinivasan 2016]
Substrates and products in Homo sapiens: receptor protein tyrosine phosphatase isoform delta (PTPRdelta) shows catalytic and substrate promiscuity. The phosphatase domain of receptor protein tyrosine phosphatases catalyzes the hydrolysis of glycosidic (COC) bonds apart from its primary activity of cleaving phosphomonoester (COP) bond. This is important because the hydrolysis of COC bond in beta-galactosides and COP bond in phosphomonoesters require different functional groups and different mechanism of cleavage. No activity with adenosine monophosphate, inosine monophosphate, guanosine monophosphate, nicotinamide adenine dinucleotide phosphate, and pyridoxal 5'-phosphate, also no activity with tris-(4-nitrophenyl) phosphate, tris-(4-nitrobenzyl) phosphate, tetrakis-(4-nitrophenyl) diphosphate, NADP+, and peptide H-Gly-PNA. The enzyme shows low activity with several nitrophenyl glycosides cleaving the glycosidic bond. Substrate specificity, overview. Isozyme PD-PTPRomega shows rate-limiting phosphocysteinyl hydrolysis leading to a biphasic time-dependence of substrate to product conversion [Srinivasan 2016]; O-phospho-L-tyrosine + H2O -> tyrosine + phosphate [Srinivasan 2016]; human protein VHR is a dual specificity protein phosphatase 3, that also exhibits serine/threonine phosphatase activity, EC 3.1.3.16 [Hengge 2015]; PTP1B is a classical PTP with a deep active site pocket suited for phosphotyrosine, that also efficiently hydrolyzes other phosphorylated phenols [Hengge 2015]; VHZ is an atypical PTP, with the deep active site of classical PTPs but several structural differences, including an immobile loop bearing the general acid [Hengge 2015]; DADE(pY)LIPQQG + H2O -> DADEYLIPQQG + phosphate (a phosphopeptide substrate of enzyme PTP1B and the modified enzyme asPTP1B. asPTP1B dephosphorylates DADE(pY)LIPQQG at a rate that is only slightly lower than the rate of dephosphorylation induced by wild-type PTP1B) [Korntner 2018]; development and optimization of non-radiometric immunoassays for the efficient detection of IA-2 autoantibodies (IA-2A) [Guerra 2016]; ENPE(pY)LGLD + H2O -> ENPEYLGLD + phosphate (dephosphorylation at Tyr1248) [Li 2018]; ENPE(pY)LTPQ + H2O -> ENPEYLTPQ + phosphate (dephosphorylation at Tyr1196) [Li 2018]; FDNL(pY)2WDQD + H2O -> FDNLYYWDQD + 2 phosphate (dephosphorylation at Tyr1221/1222) [Li 2018]; PLQR(pY)SEDP + H2O -> PLQRYSEDP + phosphate (dephosphorylation at Tyr1112) [Li 2018]; [FAK]-tyrosine phosphate + H2O -> [FAK]-tyrosine + phosphate (dephosphorylation at Tyr397) [Li 2018]
Substrates and products in Homo sapiens: [HER2]-tyrosine phosphate + H2O -> [HER2]-tyrosine + phosphate (dephosphorylation at Tyr1112, Tyr1196, Tyr1221, Tyr1222, and Tyr1248) [Li 2018]; [p130Cas]-tyrosine phosphate + H2O -> [p130Cas]-tyrosine + phosphate (dephosphorylation at Tyr165) [Li 2018]; [p190RhoGAP]-tyrosine phosphate + H2O -> [p190RhoGAP]-tyrosine + phosphate (dephosphorylation at Tyr1105) [Li 2018]; [paxillin]-tyrosine phosphate + H2O -> [paxillin]-tyrosine + phosphate (dephosphorylation at Tyr118) [Li 2018]; [SRC]-tyrosine phosphate + H2O -> [SRC]-tyrosine + phosphate (dephosphorylation at Tyr416) [Li 2018]; [VAV2]-tyrosine phosphate + H2O -> [VAV2]-tyrosine + phosphate (dephosphorylation at Tyr172) [Li 2018]; DADE(pY)LIPQQG + H2O -> DADEYLIPQQG + phosphate (sequence equivalent to residues 988-998 of the epidermal growth factor receptor) [Hon 2017]; [epidermal growth factor receptor]-tyrosine phosphate + H2O -> [epidermal growth factor receptor]-tyrosine + phosphate [Hon 2017]; the [Eps15 peptide]-tyrosine phosphate is a phosphopeptide fragment of substrate epidermal growth factor receptor. Eps15 is a scaffolding adaptor that regulates endocytosis and trafficking of the EGFR and is a substrate for PTP enzyme PTPN3. A conserved aspartic acid, which functions as a general acid for nucleophilic attack on the substrate in the first step of catalysis, must appear in the WPD loop among active PTPs, except for enzyme PTPN21, this critical residue in PTPN21 is substituted with a glutamic acid, thus resulting in a WPE loop instead. Enzyme PTPN21 shows no activity with 4-nitrophenyl phosphate or Eps15846-854 peptide as substrate in the phosphatase activity assay. Once the glutamic acid in the WPE loop is replaced by an aspartic acid, the E1067D mutant form of PTPN21PTP exhibits a significantly higher level of phosphatase activity compared with its wild-type counterpart [Chen 2015]; the [Eps15 peptide]-tyrosine phosphate is a phosphopeptide fragment of substrate epidermal growth factor receptor. Eps15 is a scaffolding adaptor that regulates endocytosis and trafficking of the EGFR and is a substrate for PTP enzyme PTPN3. Analysis of enzymes PTPN13 and PTPN14 within the FERM domain-containing PTP subfamily, overview. The catalytic domain of enzyme PTP1B cannot dephosphorylate Eps15846-854 or Eps15836-858 efficiently compared with wild-type PTPN3, supporting a critical role of H812 in recognition of Eps15. The position of H812 in PTPN3 is a phenylalanine (F182) in PTP1B, His812 of PTPN3 plays a central role in substrate specificity. Enzyme PTPN13 binds to Eps15846-854 more strongly largely because of the unique H2379 responsible for substrate recognition. The other difference is an aspartic acid (D2380) in PTPN13 instead of a glycine residue in PTPN3 inside the WPD loop. The presence of an additional aspartic acid suggests that the side chain of H2379 in PTPN13 might interact with the side chains of D2378 and D2380. Such interaction likely causes a perturbation of H2379, rendering this particular residue unable to form a stable stacked-like contact to Eps15846-854, wild-type PTPN13 shows a 3fold increase in Km compared with PTPN3 [Chen 2015]
Substrates and products in Homo sapiens: the [Eps15 peptide]-tyrosine phosphate is a phosphopeptide fragment of substrate epidermal growth factor receptor. Eps15 is a scaffolding adaptor that regulates endocytosis and trafficking of the EGFR and is a substrate for PTP enzyme PTPN3. Analysis of enzymes PTPN13 and PTPN14 within the FERM domain-containing PTP subfamily, overview. The catalytic domain of enzyme PTP1B cannot dephosphorylate Eps15846-854 or Eps15836-858 efficiently compared with wild-type PTPN3, supporting a critical role of H812 in recognition of Eps15. The position of H812 in PTPN3 is a phenylalanine (F182) in PTP1B, His812 of PTPN3 plays a central role in substrate specificity. Enzyme PTPN14 shows a substitution of tyrosine in the pY loop with an isoleucin. The wild-type PTPN14PTP is catalytically inactive when four structurally characterized phosphopeptides are used as the substrate in the assay [Chen 2015]; the [Eps15 peptide]-tyrosine phosphate is a phosphopeptide fragment of substrate epidermal growth factor receptor. Eps15 is a scaffolding adaptor that regulates endocytosis and trafficking of the EGFR and is a substrate for PTP enzyme PTPN3. The catalytic domain of PTP1B cannot dephosphorylate Eps15846-854 or Eps15836-858 efficiently compared with wild-type N3PTP, supporting a critical role of H812 in recognition of Eps15. The position of H812 in PTPN3 is a phenylalanine (F182) in PTP1B, His812 of PTPN3 plays a central role in substrate specificity [Chen 2015]; [Eps15 peptide846-854 P850V]-tyrosine phosphate + H2O -> [Eps15 peptide846-854 P850V]-tyrosine + phosphate [Chen 2015]; [Eps15 peptide846-854]-tyrosine phosphate + H2O -> [Eps15 peptide846-854]-tyrosine + phosphate [Chen 2015]; [Eps15 peptide846-854]-tyrosine phosphate + H2O -> [Eps15 peptide846-854]-tyrosine + phosphate (active with enzyme mutant F182H, wild-type shows poor activity) [Chen 2015]; [Eps15 peptide]-tyrosine phosphate + H2O -> [Eps15 peptide]-tyrosine + phosphate (substrate is a phosphopeptide fragment of substrate epidermal growth factor receptor. Eps15 is a scaffolding adaptor that regulates endocytosis and trafficking of the EGFR and is a substrate for enzyme PTPN3. Pro850 of Eps15 and His812 of PTPN3 plays a central role in substrate specificity. E811 in WPE loop is unfavorable to act as a general acid during dephosphorylation. Critical role of the additional residue Tyr676 of PTPN3. The atypical binding conformation of Eps15 is mediated by its pTyr-Pro motif) [Chen 2015]
Metals and ions in Homo sapiens: NaF (activation) [Tonks 1988a]; Ca2+ (4-6fold increase of activity) [Zhao 1994]; Mg2+ (4-6fold increase of activity) [Zhao 1994]; Mn2+ (4-6fold increase of activity) [Zhao 1994]; Ca2+ (activation) [Tonks 1990]; Mg2+ (activation) [Tonks 1990]; Mn2+ (activation) [Tonks 1990]; Mg2+ (activates) [Srinivasan 2016]; Mg2+ (activates the sugar hydrolase activity, but not the phosphatase activity) [Srinivasan 2016]
Activators (+) in Homo sapiens: 2-mercaptoethanol (activation) [Tonks 1988a]; 2-mercaptoethylamine (activation) [Tonks 1988a]; dithiothreitol (activation) [Tonks 1988a]; EDTA (activation) [Tonks 1988a]; glutathione (activation) [Tonks 1988a]; spermidine (activation) [Tonks 1988a, Zhao 1994]; spermine (activation) [Tonks 1988a]; 2,3-diphosphoglycerate (activation) [Clari 1986]; ADP (activation) [Clari 1986]; ATP (activation) [Clari 1986, Sorio 1995]; ATP (allosteric activation) [Sorio 1995]; spermine (no effect at 0.02-0.2 mM) [Harder 1994]; sulfhydryl compounds [Tonks 1990]; 1,2-epoxy-3-(p-nitrophenoxy)propane (C215D mutant, not wild type) [Romsicki 2003b]; NaCl (activity against phosphotyrosine, optimal at 0.1 M) [Qi 2002]; Triton X-100 (0.1%, 25-30% activation) [Qi 2002]; suramin (0.01 mM, about 30% increase in activity of isoforms PTPalpha, LAR) [McCain 2004]; tetrasodium 2-(((2-(3-(((3-(5-((2,5-disulfonatophenyl)carbamoyl)-1H-benzimidazol-2-yl)phenyl)carbamoyl)amino)phenyl)-1H-benzimidazol-5-yl)carbonyl)amino)benzene-1,4-disulfonate (0.01 mM, up to 4.5 activation of isoform PTPalpha wild-type) [McCain 2004]; phorbol 12-myristate 13-acetate (enzyme gene is among the 10 genes with the largest increased in expression upon phorbol 12-myristate 13-acetate stimulation) [Rouleau 2006]; UpA (uPA regulates SHP-2 phosphorylation, stimulates its catalytic activity and association with PDGFR-beta and with lipid rafts) [Kiyan 2008]; acetyl 11-keto-beta-boswellic acid induces SHP-1 both at transcriptional and translational level in a dose-dependent manner [Kunnumakkara 2009]; IGF-I (IGF-I stimulates p52shc phosphorylation, with a significantly greater increase in p52shc phosphorylation in the p66shc knockdown cells compared to control cells. Overexpression of p66shc impairs IGF-I-stimulated p52shc tyrosine phosphorylation) [Xi 2008]; formation of SHPS-1/SHP-2/Src/p52shc complex formation is essential for p52shc activity [Xi 2008]; inhibition of the WPD-loop can be used to potently and specifically turn on the activity of a biologically important tyrosine phosphatase, PTP-PEST [Chen 2010]; DTT (activates) [Jiang 2015]

References:
[Tonks 1988a] Tonks, N.K.; Diltz, C.D.; Fischer, E.H. Characterization of the major protein-tyrosine-phosphatases of human placenta (1988), J. Biol. Chem., 263, 6731-6737.
[Clari 1986] Clari, G.; Brunati, A.M.; Moret, V. Partial purification and characterization of phosphotyrosyl-protein phosphatase(s) from human erythrocyte cytosol (1986), Biochem. Biophys. Res. Commun., 137, 566-572.
[Zhao 1994] Zhao, Z.; Laroque, R.; Ho, W.T.; Fischer, E.H.; Shen, S.H. Purification and characterization of PTP2C, a widely distributed protein tyrosine phosphatase containing two SH2 domains (1994), J. Biol. Chem., 269, 8780-8785.
[Sorio 1995] Sorio, C.; Mendrola, J.; Lou, Z.; LaForgia, S.; Croce, C.M.; Huebner, K. Characterization of the receptor protein tyrosine phosphatase gene product PTPgamma: binding and activation by triphosphorylated nucleotides (1995), Cancer Res., 55, 4855-4864.
[Harder 1994] Harder, K.W.; Owen, P.; Wong, L.K.H.; Aebersold, R.; Clark-Lewis, I.; Jirik, F.R. Characterization and kinetic analysis of the intracellular domain of human protein tyrosine phosphatase beta (HPTPbeta) using synthetic phosphopeptides (1994), Biochem. J., 298, 395-401.
[Tonks 1990] Tonks, N.K.; Diltz, C.D.; Fischer, E.H. CD45, an integral membrane protein tyrosine phosphatase. Characterization of enzyme activity (1990), J. Biol. Chem., 256, 10674-10680.
[Romsicki 2003b] Romsicki, Y.; Scapin, G.; Beaulieu-Audy, V.; Patel, S.; Becker, J.W.; Kennedy, B.P.; Asante-Appiah, E. Functional characterization and crystal structure of the C215D mutant of protein-tyrosine phosphatase-1B (2003), J. Biol. Chem., 278, 29009-29015.
[Qi 2002] Qi, Y.; Zhao, R.; Cao, H.; Sui, X.; Krantz, S.B.; Zhao, Z.J. Purification and characterization of protein tyrosine phosphatase PTP-MEG2 (2002), J. Cell. Biochem., 86, 79-89.
[McCain 2004] McCain, D.F.; Wu, L.; Nickel, P.; Kassack, M.U.; Kreimeyer, A.; Gagliardi, A.; Collins, D.C.; Zhang, Z.Y. Suramin derivatives as inhibitors and activators of protein-tyrosine phosphatases (2004), J. Biol. Chem., 279, 14713-14725.
[Rouleau 2006] Rouleau, C.; Roy, A.; St Martin, T.; Dufault, M.R.; Boutin, P.; Liu, D.; Zhang, M.; Puorro-Radzwill, K.; Rulli, L.; Reczek, D.; Bagley, R.; Byrne, A.; Weber, W.; Roberts, B.; Klinger, K.; Brondyk, W.; Nacht, M.; Madden, S.; Burrier, R.; Shankara, S.; Teicher, B.A. Protein tyrosine phosphatase PRL-3 in malignant cells and endothelial cells: expression and function (2006), Mol. Cancer Ther., 5, 219-229.
[Kiyan 2008] Kiyan, J.; Haller, H.; Dumler, I. The tyrosine phosphatase SHP-2 controls urokinase-dependent signaling and functions in human vascular smooth muscle cells (2008), Exp. Cell Res., 315, 1029-1039.
[Kunnumakkara 2009] Kunnumakkara, A.B.; Nair, A.S.; Sung, B.; Pandey, M.K.; Aggarwal, B.B. Boswellic acid blocks signal transducers and activators of transcription 3 signaling, proliferation, and survival of multiple myeloma via the protein tyrosine phosphatase SHP-1 (2009), Mol. Cancer Res., 7, 118-128.
[Chabot 2009] Chabot, C.; Spring, K.; Gratton, J.P.; Elchebly, M.; Royal, I. New role for the protein tyrosine phosphatase DEP-1 in Akt activation and endothelial cell survival (2009), Mol. Cell. Biol., 29, 241-253.
[Ishino 2008] Ishino, Y.; Zhu, C.; Harris, D.L.; Joyce, N.C. Protein tyrosine phosphatase-1B (PTP1B) helps regulate EGF-induced stimulation of S-phase entry in human corneal endothelial cells (2008), Mol. Vis., 14, 61-70.
[Gopishetty 2008] Gopishetty, B.; Ren, L.; Waller, T.M.; Wavreille, A.S.; Lopez, M.; Thakkar, A.; Zhu, J.; Pei, D. Synthesis of 3,5-difluorotyrosine-containing peptides: application in substrate profiling of protein tyrosine phosphatases (2008), Org. Lett., 10, 4605-4608.
[Zhang 2008c] Zhang, X.Y.; Bishop, A.C. Engineered inhibitor sensitivity in the WPD loop of a protein tyrosine phosphatase (2008), Biochemistry, 47, 4491-4500.
[Yoon 2009] Yoon, G.; Lee, W.; Kim, S.N.; Cheon, S.H. Inhibitory effect of chalcones and their derivatives from Glycyrrhiza inflata on protein tyrosine phosphatase 1B (2009), Bioorg. Med. Chem. Lett., 19, 5155-5157.
[Ahn 2008] Ahn, K.S.; Sethi, G.; Sung, B.; Goel, A.; Ralhan, R.; Aggarwal, B.B. Guggulsterone, a farnesoid X receptor antagonist, inhibits constitutive and inducible STAT3 activation through induction of a protein tyrosine phosphatase SHP-1 (2008), Cancer Res., 68, 4406-4415.
[Brandao 2010] Brandao, T.A.; Hengge, A.C.; Johnson, S.J. Insights into the reaction of protein tyrosine phosphatase 1B. Crystal structures for transition-state analogs of both catalytic steps (2010), J. Biol. Chem., 285, 15874-15883.
[Price 2009] Price, K.A.; Caragounis, A.; Paterson, B.M.; Filiz, G.; Volitakis, I.; Masters, C.L.; Barnham, K.J.; Donnelly, P.S.; Crouch, P.J.; White, A.R. Sustained activation of glial cell epidermal growth factor receptor by bis(thiosemicarbazonato) metal complexes is associated with inhibition of protein tyrosine phosphatase activity (2009), J. Med. Chem., 52, 6606-6620.
[Xi 2008] Xi, G.; Shen, X.; Clemmons, D.R. p66shc negatively regulates insulin-like growth factor I signal transduction via inhibition of p52shc binding to Src homology 2 domain-containing protein tyrosine phosphatase substrate-1 leading to impaired growth factor receptor-bound protein-2 membrane (2008), Mol. Endocrinol., 22, 2162-2175.
[Zhao 2010] Zhao, Y.; Zhang, X.; Guda, K.; Lawrence, E.; Sun, Q.; Watanabe, T.; Iwakura, Y.; Asano, M.; Wei, L.; Yang, Z.; Zheng, W.; Dawson, D.; Willis, J.; Markowitz, S.D.; Satake, M.; Wang, Z. Identification and functional characterization of paxillin as a target of protein tyrosine phosphatase receptor T (2010), Proc. Natl. Acad. Sci. USA, 107, 2592-2597.
[Ren 2011] Ren, L.; Chen, X.; Luechapanichkul, R.; Selner, N.G.; Meyer, T.M.; Wavreille, A.S.; Chan, R.; Iorio, C.; Zhou, X.; Neel, B.G.; Pei, D. Substrate specificity of protein tyrosine phosphatases 1B, RPTPalpha, SHP-1, and SHP-2 (2011), Biochemistry, 50, 2339-2356.
[Chia 2010] Chia, J.Y.; Gajewski, J.E.; Xiao, Y.; Zhu, H.J.; Cheng, H.C. Unique biochemical properties of the protein tyrosine phosphatase activity of PTEN-demonstration of different active site structural requirements for phosphopeptide and phospholipid phosphatase activities of PTEN (2010), Biochim. Biophys. Acta, 1804, 1785-1795.
[Chen 2010] Chen, V.L.; Bishop, A.C. Chemical rescue of protein tyrosine phosphatase activity (2010), Chem. Commun. (Camb. ), 46, 637-639.
[Yu 2011] Yu, X.; Chen, M.; Zhang, S.; Yu, Z.H.; Sun, J.P.; Wang, L.; Liu, S.; Imasaki, T.; Takagi, Y.; Zhang, Z.Y. Substrate specificity of lymphoid-specific tyrosine phosphatase (Lyp) and identification of Src kinase-associated protein of 55 kDa homolog (SKAP-HOM) as a Lyp substrate (2011), J. Biol. Chem., 286, 30526-30534.
[Ferrari 2011] Ferrari, E.; Tinti, M.; Costa, S.; Corallino, S.; Nardozza, A.P.; Chatraryamontri, A.; Ceol, A.; Cesareni, G.; Castagnoli, L. Identification of new substrates of the protein-tyrosine phosphatase PTP1B by Bayesian integration of proteome evidence (2011), J. Biol. Chem., 286, 4173-4185.
[Mitra 2013] Mitra, A.; Sasikumar, K.; Parthasaradhi, B.V.; Radha, V. The tyrosine phosphatase TC48 interacts with and inactivates the oncogenic fusion protein BCR-Abl but not cellular Abl (2013), Biochim. Biophys. Acta, 1832, 275-284.
[Bakke 2015] Bakke, J.; Haj, F.G. Protein-tyrosine phosphatase 1B substrates and metabolic regulation (2015), Semin. Cell Dev. Biol., 37, 58-65.
[Lountos 2018] Lountos, G.; Kurussi, S.; Zhao, B.; Dyas, B.; Burke, T.J.; Ulrich, R.; Waugh, D. High-resolution crystal structures of the D1 and D2 domains of protein tyrosine phosphatase epsilon for structure-based drug design (2018), Acta Crystallogr. Sect. D, 74, 1015-1026 .
[Bishop 2016] Bishop, A.C. A missense methionine mutation augments catalytic activity but reduces thermal stability in two protein tyrosine phosphatases (2016), Biochem. Biophys. Res. Commun., 481, 153-158 .
[Srinivasan 2016] Srinivasan, B.; Marks, H.; Mitra, S.; Smalley, D.M.; Skolnick, J. Catalytic and substrate promiscuity distinct multiple chemistries catalysed by the phosphatase domain of receptor protein tyrosine phosphatase (2016), Biochem. J., 473, 2165-2177 .
[Hengge 2015] Hengge, A.C. Kinetic isotope effects in the characterization of catalysis by protein tyrosine phosphatases (2015), Biochim. Biophys. Acta, 1854, 1768-1775 .
[Korntner 2018] Korntner, S.; Pomorski, A.; Krezel, A.; Bishop, A.C. Optimized allosteric inhibition of engineered protein tyrosine phosphatases with an expanded palette of biarsenical small molecules (2018), Bioorg. Med. Chem., 26, 2610-2620 .
[Guerra 2016] Guerra, L.L.; Faccinetti, N.I.; Trabucchi, A.; Rovitto, B.D.; Sabljic, A.V.; Poskus, E.; Iacono, R.F.; Valdez, S.N. Novel prokaryotic expression of thioredoxin-fused insulinoma associated protein tyrosine phosphatase 2 (IA-2), its characterization and immunodiagnostic application (2016), BMC Biotechnol., 16, 84 .
[Li 2018] Li, H.; Yang, D.; Ning, S.; Xu, Y.; Yang, F.; Yin, R.; Feng, T.; Han, S.; Guo, L.; Zhang, P.; Qu, W.; Guo, R.; Song, C.; Xiao, P.; Zhou, C.; Xu, Z.; Sun, J.P.; Yu, X. Switching of the substrate specificity of protein tyrosine phosphatase N12 by cyclin-dependent kinase 2 phosphorylation orchestrating 2 oncogenic pathways (2018), FASEB J., 32, 73-82 .
[Hon 2017] Hon, J.; Hwang, M.S.; Charnetzki, M.A.; Rashed, I.J.; Brady, P.B.; Quillin, S.; Makinen, M.W. Kinetic characterization of the inhibition of protein tyrosine phosphatase-1B by vanadyl (VO2+) chelates (2017), J. Biol. Inorg. Chem., 22, 1267-1279 .
[Jiang 2015] Jiang, H.; Sui, Y.; Cui, Y.; Lin, P.; Li, W.; Xing, S.; Wang, D.; Hu, M.; Fu, X. Expression, purification, and characterization of human osteoclastic protein-tyrosine phosphatase catalytic domain in Escherichia coli (2015), Protein Expr. Purif., 107, 7-12 .
[Chen 2015] Chen, K.E.; Li, M.Y.; Chou, C.C.; Ho, M.R.; Chen, G.C.; Meng, T.C.; Wang, A.H. Substrate specificity and plasticity of FERM-containing protein tyrosine phosphatases (2015), Structure, 23, 653-664 .